MNXR204282: reaction in the MetaNetX namespace

Reaction: UDP + Ganglioside GA1 (d18:1/12:0) + H(+) = UDP-alpha-D-galactose + Ganglioside GA2 (d18:1/12:0)
Mass and charge balanced.
Compounds:
- UDP (MNXM1102128; chebi:58223), C9H11N2O12P2, charge -3, SMILES O=C1C=CN([C@@H]2O[C@H](COP(=O)([O-])OP(=O)([O-])[O-])[C@@H](O)[C@H]2O)C(=O)N1
- Ganglioside GA1 (d18:1/12:0) (MNXM1371859; hmdb:HMDB0004900), C56H102N2O23, charge 0, SMILES CCCCCCCCCCCCC/C=C/[C@@H](O)[C@H](CO[C@@H]1O[C@H](CO)[C@@H](O[C@@H]2O[C@H](CO)[C@H](O[C@@H]3O[C@H](CO)[C@H](O)[C@H](O[C@@H]4O[C@H](CO)[C@H](O)[C@H](O)[C@H]4O)[C@H]3NC(C)=O)[C@H](O)[C@H]2O)[C@H](O)C1O)NC(=O)CCCCCCCCCCC
- H(+) (MNXM1; mnx:PROTON), H, charge 1, SMILES [H+]
- UDP-alpha-D-galactose (MNXM1104754; chebi:66914), C15H22N2O17P2, charge -2, SMILES O=C1C=CN([C@@H]2O[C@H](COP(=O)([O-])OP(=O)([O-])O[C@H]3O[C@H](CO)[C@H](O)[C@H](O)[C@H]3O)[C@@H](O)[C@H]2O)C(=O)N1
- Ganglioside GA2 (d18:1/12:0) (MNXM1371861; chebi:192101), C50H92N2O18, charge 0, SMILES CCCCCCCCCCCCC/C=C/[C@@H](O)[C@H](CO[C@@H]1O[C@H](CO)[C@@H](O[C@@H]2O[C@H](CO)[C@H](O[C@@H]3O[C@H](CO)[C@H](O)[C@H](O)[C@H]3NC(C)=O)[C@H](O)[C@H]2O)[C@H](O)C1O)NC(=O)CCCCCCCCCCC

The same reaction in each source database:
- VMH B3GALT41g: UDP-D-galactose(2-) + GA2 => h + UDP + gibberellin A1(1-)
- VMH HMR_0816: UDP-D-galactose(2-) + GA2 => h + UDP + gibberellin A1(1-)
